SLC49A4 (Homo sapiens): relations recorded in Comparative Toxicogenomics Database
Pathway Commons computed the links between genes from records about chemicals. Many just mean that two genes share a chemical or a treatment in the cited papers.

SLC49A4 has its expression controlled by NOG [PMID 27188386].
SLC49A4 is affected by 17beta-estradiol [PMID 22217510]; Arsenic [PMID 21291286]; FR900359 [PMID 37730182]; aflatoxin B1 [PMID 27153756]; all-trans-retinoic acid [PMID 33167477]; benzene [PMID 19162166]; bis(2-chloroethyl) sulfide [PMID 25102026]; bisphenol A [PMID 25181051, 29275510, 30816183, 33243503]; carbamazepine [PMID 25979313]; copper(II) sulfate [PMID 19549813]; dorsomorphin [PMID 27188386]; doxorubicin [PMID 29803840]; ethyl methanesulfonate [PMID 23649840]; formaldehyde [PMID 23649840]; methyl methanesulfonate [PMID 23649840]; norethisterone acetate [PMID 22217510]; paracetamol [PMID 22230336, 33387578]; quercetin [PMID 21632981]; urethane [PMID 28818685]; valproic acid [PMID 17292431, 23179753, 24383497, 24935251, 25192806, 25979313 and 3 more].